Disease: hepatocellular carcinoma
Species: Mus musculus
Database: PhosphoSitePlus disease-associated sites

Proteins with other changes (1):
- Bub1b (BUB1B, mitotic checkpoint serine/threonine kinase): K243-ac mutation of site (mutated site develop cancers in mice); PMID 23878276
